MNXR142917: Copper Ag transport via diffusion extracellular to periplasm

Reaction: Ag(+) (MNXM727888) [side 1] = Ag(+) (MNXM727888) [side 2]
Mass and charge balanced. Transport between compartments.
Compounds:
- Ag(+) (MNXM727888; chebi:49468), Ag, charge 1, SMILES [Ag+]

The same reaction in each source database:
- BiGG AGtex (Copper Ag transport via diffusion extracellular to periplasm): Silver [periplasm] = Silver [extracellular]
- BiGG AGtpp (Copper transport in via permease no H): Silver [cytosol] = Silver [periplasm]
- BiGG EX_ag_e (Silver exchange): Silver [model boundary] = Silver [extracellular]
- Rhea 75207: Ag(+)(out) = Ag(+)(in)
- ModelSEED rxn29104 (TRANS-RXN-90.ce; Ag+ export): Ag [inside] = Ag [outside]
